EC 2.7.7.106: 3-phospho-D-glycerate guanylyltransferase

Class: Transferases (EC 2.-.-.-) > Transferring phosphorus-containing groups (EC 2.7.-.-) > Nucleotidyltransferases (EC 2.7.7.-)
Reaction catalysed:
- (2R)-3-phosphoglycerate + GTP + H(+) = 3-[(R)-glyceryl]-diphospho-5'-guanosine + diphosphate
Rhea reactions: (2R)-3-phosphoglycerate + GTP + H(+) = 3-[(R)-glyceryl]-diphospho-5'-guanosine + diphosphate (RHEA:63440)
Comments:
- The enzyme, characterized from the Gram-negative bacterium Paraburkholderia rhizoxinica, participates in the biosynthesis of 3PG-factor 420.
- The enzyme can also accept 2-phospho-L-lactate and phosphoenolpyruvate, but activity is much higher with 3-phospho-D-glycerate. cf. EC 2.7.7.68 and EC 2.7.7.105.
Pathways recorded on its proteins:
- Cofactor biosynthesis; coenzyme F420 biosynthesis (4)

Swiss-Prot proteins (4 in 4 organisms):
- Afipia carboxidovorans (strain ATCC 49405 / DSM 1227 / KCTC 32145 / OM5) (Oligotropha carboxidovorans): fbiD (B6JBS5)
- Colwellia psychrerythraea (strain 34H / ATCC BAA-681) (Vibrio psychroerythus): fbiD (Q47WW8)
- Mycetohabitans rhizoxinica (strain DSM 19002 / CIP 109453 / HKI 454) (Paraburkholderia rhizoxinica): cofC (E5ASS2)
- Phenylobacterium zucineum (strain HLK1): fbiD (B4RGP0)
